RHEA:40443: sulfofructose kinase

Enzyme classification: EC 2.7.1.184, sulfofructose kinase
Equation: 6-deoxy-6-sulfo-D-fructose + ATP = 6-deoxy-6-sulfo-D-fructose 1-phosphate + ADP + H(+)
Left side:
- 6-deoxy-6-sulfo-D-fructose [6-deoxy-6-sulfo-D-fructofuranose(1−)]: CHEBI:77133; formula C6H11O8S, charge -1; SMILES O=S(=O)([O-])C[C@H]1OC(O)(CO)[C@@H](O)[C@@H]1O
- ATP [ATP(4−)]: CHEBI:30616; formula C10H12N5O13P3, charge -4; SMILES Nc1ncnc2c1ncn2[C@@H]1O[C@H](COP(=O)([O-])OP(=O)([O-])OP(=O)([O-])[O-])[C@@H](O)[C@H]1O
Right side:
- 6-deoxy-6-sulfo-D-fructose 1-phosphate [6-deoxy-6-sulfo-D-fructofuranose 1-phosphate(3−)]: CHEBI:77134; formula C6H10O11PS, charge -3; SMILES O=P([O-])([O-])OCC1(O)O[C@H](CS(=O)(=O)[O-])[C@@H](O)[C@@H]1O
- ADP [ADP(3−)]: CHEBI:456216; formula C10H12N5O10P2, charge -3; SMILES Nc1ncnc2c1ncn2[C@@H]1O[C@H](COP(=O)([O-])OP(=O)([O-])[O-])[C@@H](O)[C@H]1O
- H(+) [hydron]: CHEBI:15378; formula H, charge 1; SMILES [H+]
Reaction SMILES (left to right): O=S(=O)([O-])C[C@H]1OC(O)(CO)[C@@H](O)[C@@H]1O.NC1=NC=NC2=C1N=CN2[C@@H]1O[C@H](COP(=O)([O-])OP(=O)([O-])OP(=O)([O-])[O-])[C@@H](O)[C@H]1O>>O=P([O-])([O-])OCC1(O)O[C@H](CS(=O)(=O)[O-])[C@@H](O)[C@@H]1O.NC1=NC=NC2=C1N=CN2[C@@H]1O[C@H](COP(=O)([O-])OP(=O)([O-])[O-])[C@@H](O)[C@H]1O.[H+]
Status: approved, chemically balanced.
Gene Ontology function: GO:0061594 6-deoxy-6-sulfofructose kinase activity
Cross-references: EcoCyc RXN-15297; MetaCyc RXN-15297; KEGG R10970

Enzymes curated in Swiss-Prot (2 proteins, 2 organisms):
- Alkalicoccus urumqiensis (Bacillus urumqiensis): sqiK, Sulfofructose kinase (A0A2P6MHT4; physiological direction left-to-right; experimental)
- Escherichia coli (strain K12): yihV, Sulfofructose kinase (P32143; physiological direction left-to-right; experimental; PMID:24463506, PMID:33791429)

Literature: PMID:24463506
